EC 1.8.5.1: glutathione dehydrogenase (ascorbate) (BRENDA) (part 2 of 7)
Reaction: 2 glutathione +
pH optimum in Arabidopsis thaliana: 8 [Zhang 2015]; 7 (assay at) [Terai 2020]
pH range in Arabidopsis thaliana: 5.5-10 (the enzyme almost completely loses its activity below pH 5.5 or above pH 10.0) [Zhang 2015]
Temperature optimum in Arabidopsis thaliana: 22 °C (assay at room temperature) [Terai 2020]
Temperature range in Arabidopsis thaliana: 25-50 °C (the enzyme retains more than 45% of its maximum enzymatic activity between 25 and 50°C) [Zhang 2015]
Crystal structure in Arabidopsis thaliana: isoform DHAr2 bound to glutathione, hanging drop vapor diffusion method, using 2.0 M ammonium sulfate, 0.1 M sodium acetate, pH 4.8 [Bodra 2017]; isozyme AtDHAR2, X-ray diffraction structure determination and analysis [Ding 2020]
Cloning in Arabidopsis thaliana: overexpression in transgenic Nicotiana tabacum plants [Yin 2010]; expressed in Escherichia coli BL21(DE3) cells [Zhang 2015]; expressed in Escherichia coli C41(DE3) cells [Bodra 2017]; gene AtDHAR2, recombinant expression in tobacco leaves results in increased aluminum tolerance in roots [Ding 2020]; isozyme DHAR1, recombinant overexpression in Arabidopsis thaliana leaves resulting in increased total glutathione content and GSH/GSSG, as well as in increased tolerance to paraquat, high light, and high temperature, Recombinant expression of AtDHAr1 in Solanum tuberosum results in increased tolerance to paraquat, drought, and salt of the potato plants [Ding 2020]; production of a triple mutant lacking all three DHARs, dhar1, dhar2, and dhar3, are crossed with each other, resulting in the generation of double mutants dhar1/dhar2, dhar1/dhar3, and dhar2/dhar3. Among these double mutants, dhar1/dhar3 and dhar2/dhar3 are further crossed with each other to generate the triple-knockout mutant dhar1/dhar2/dhar3 (termed DELTAdhar), which is isolated from the F2 population by using PCR-based genotyping [Terai 2020]
Purification in Arabidopsis thaliana: Ni Sepharose column chromatography [Zhang 2015]
Names used in Arabidopsis thaliana: dehydroascorbate reductase [Yoshida 2006, Yin 2010, Noshi 2016, Noshi 2017, Zhang 2015, Ding 2020, Dell'Aglio 2020, Terai 2020, Rahantaniaina 2017]; DHAR [Yoshida 2006, Yin 2010, Ding 2020, Dell'Aglio 2020, Terai 2020, Rahantaniaina 2017]; At1g19570 [Vadassery 2009]; DHAR5 [Vadassery 2009]; DHAR3 (isoform) [Noshi 2016]; DHAR1 (isoform) [Noshi 2017, Zhang 2015]; DHAR2 (isoform) [Noshi 2017, Zhang 2015]; dehydroascorbate reductase 2 [Bodra 2017]; DHAR2 [Bodra 2017, Dell'Aglio 2020, Rahantaniaina 2017]; AtDHAR [Ding 2020]; AtDHAR1 [Ding 2020, Terai 2020]; AtDHAR2 [Ding 2020, Terai 2020]; AtDHAR3 [Ding 2020, Terai 2020]; DHA reductase [Ding 2020, Dell'Aglio 2020, Terai 2020]; DHAR1 [Dell'Aglio 2020, Rahantaniaina 2017]; DHAR3 [Dell'Aglio 2020, Rahantaniaina 2017]; At1g19570 (locus name) [Terai 2020]; At1g75270 (locus name) [Terai 2020]; At5g16710 (locus name) [Terai 2020]

Protein in Spinacia oleracea: studied in [Foyer 1977, Stahl 1986, Mizohata 2001, Stahl 1983, Shimaoka 2000, Shimaoka 2003]; Q9T2H6 [Ding 2020]
Reaction and mechanism in Spinacia oleracea: 2 glutathione + dehydroascorbate = glutathione disulfide + ascorbate (the reaction of DHAR proceeds by a bi-uni-uni-uniping-pong enzymatic mechanism. In step 1, the DHA molecule is bound to the catalytic cysteine residue of the reduced form of DHAR (DHAR-S-) and is reduced to ascorbate. This reduction involves nucleophilic attack by the catalytic cysteine residue and the formation of cysteine sulfenic acid (sulfenylated DHAR, DHAR-SOH). In step 2, the reactive sulfenic acid at the catalytic cysteine residue reacts with GSH bound at the G-site and generates the mixed disulfide (DHAR-S-SG). Subsequently, the second GSH molecule binds to the H-site and may be de-protonated to GS-. Then, the GSH bound with the catalytic cysteine residue is removed by the nucleophilic attack of GS- at the H-site. As a result, a catalytic cysteine residue is reduced and one molecule of glutathione disulfide (GSSG) is released (step 3). Unlike most other GSTs, DHARs have an active-site cysteine in place of serine, and rather than stabilizing the thiolate anion of GSH (GS-), this change confers the capacity for reversible disulfide bond formation with GSH as part of the catalytic mechanism) [Ding 2020]
Natural substrates and products in Spinacia oleracea: 2 glutathione + dehydroascorbate -> glutathione disulfide + ascorbate [Ding 2020]
Substrates and products in Spinacia oleracea: GSH + dehydroascorbate -> GSSG + ascorbate [Foyer 1977, Stahl 1986, Mizohata 2001, Stahl 1983, Shimaoka 2000, Shimaoka 2003]; while the reduction of dehydroascorbate (DHA) to ascorbate can occur chemically at significant rates, DHAR is able to accelerate the reaction, in both cases reduced glutathione (GSH) is used as the reductant [Ding 2020]
Inhibitors (-) in Spinacia oleracea: Cu2+ (0.1 mM CuSO4, 98% inhibition) [Foyer 1977]; dehydroascorbate (at high concentrations) [Foyer 1977]; iodoacetic acid (1 mM, 77% inhibition) [Foyer 1977]; NEM (1 mM, 47% inhibition) [Foyer 1977]; p-hydroxymercuribenzoate (1 mM, 70% inhibition) [Foyer 1977]; iodoacetic acid [Shimaoka 2000]
KM in Spinacia oleracea: 0.34 mM for dehydroascorbate [Foyer 1977]; 4.43 mM for GSH [Foyer 1977]; 3.7 mM for GSH (pH 6.8, in presence of 0.5 mM dehydroascorbate) [Stahl 1986, Stahl 1983]; 4.32 mM for GSH (pH 6.3, in presence of 0.3 mM dehydroascorbate) [Stahl 1986, Stahl 1983]; 0.06 mM for dehydroascorbate (recombinant enzyme form DHAR-1) [Shimaoka 2000]; 0.07 mM for dehydroascorbate (enzyme form DHAR-a) [Shimaoka 2000]; 0.08 mM for dehydroascorbate (enzyme form DHAR-b) [Shimaoka 2000]; 1.1 mM for GSH (enzyme form DHAR-a and recombinant enzyme form DHAR-a) [Shimaoka 2000]; 2.5 mM for GSH (enzyme form DHAR-b) [Shimaoka 2000]; 0.019 mM for dehydroascorbate (mutant enzyme C9S) [Shimaoka 2003]; 0.026 mM for dehydroascorbate (mutant enzyme C23S) [Shimaoka 2003]; 0.053 mM for dehydroascorbate (wild-type enzyme) [Shimaoka 2003]; 0.058 mM for dehydroascorbate [Shimaoka 2003]; 0.69 mM for GSH (mutant enzyme C23S) [Shimaoka 2003]; 0.95 mM for GSH (mutant enzyme C9S) [Shimaoka 2003]; 1.1 mM for GSH (wild-type enzyme) [Shimaoka 2003]; 1.1 mM for GSH (mutant enzyme C9S/C26S) [Shimaoka 2003]; chloroplastic DHAR displays similar values to the cytosolic isoform, despite having somewhat higher affinity for GSH [Ding 2020]; 0.05 mM for dehydroascorbate (pH and temperature not specified in the publication, chloroplastic isozyme) [Ding 2020]; 0.07 mM for dehydroascorbate (pH and temperature not specified in the publication, cytosolic isozyme) [Ding 2020]; 1.1 mM for glutathione (pH and temperature not specified in the publication, chloroplastic isozyme) [Ding 2020]; 2.5 mM for glutathione (pH and temperature not specified in the publication, cytosolic isozyme) [Ding 2020]
kcat in Spinacia oleracea: 210 s-1 for dehydroascorbate [Shimaoka 2003]; 210 s-1 for GSH (mutant enzyme C9S/C26S) [Shimaoka 2003]; 280 s-1 for GSH (mutant enzyme C23S) [Shimaoka 2003]; 280 s-1 for dehydroascorbate (mutant enzyme C23S) [Shimaoka 2003]; 420 s-1 for GSH (mutant enzyme C9S) [Shimaoka 2003]; 420 s-1 for dehydroascorbate (mutant enzyme C9S) [Shimaoka 2003]; 490 s-1 for GSH (wild-type enzyme) [Shimaoka 2003]; 490 s-1 for dehydroascorbate (wild-type enzyme) [Shimaoka 2003]
Specific activity in Spinacia oleracea: spectrophotometric assay [Stahl 1983]; 360 µmol/min/mg (mitochondrial enzyme) [Shimaoka 2000]; 400 µmol/min/mg (plastid enzyme) [Shimaoka 2000]
Function in Spinacia oleracea: evolution (DHA reductase (DHAR) belongs to the glutathione S-transferase (GST) superfamily. Unlike most other GSTs, DHARs have an active-site cysteine in place of serine, and rather than stabilizing the thiolate anion of GSH (GS-), this change confers the capacity for reversible disulfide bond formation with GSH as part of the catalytic mechanism) [Ding 2020]; malfunction (site-directed mutagenesis of the catalytic cysteine abolishes DHAR activity) [Ding 2020]; metabolism (the ascorbate-glutathione pathway is recognized to be a key player in H2O2 metabolism, in which reduced glutathione (GSH) regenerates ascorbate by reducing dehydroascorbate (DHA), either chemically or via DHA reductase (DHAR). Importance of DHAR in coupling the ascorbate and glutathione pools with H2O2 metabolism, together with its functions in plant defense, growth, and development. The ascorbate-glutathione (or Foyer-Halliwell-Asada) pathway plays a central role in H2O2 detoxification in plants and operates in the cytosol, chloroplasts, mitochondria and peroxisomes. Although GSH oxidation is potentially mediated by some glutathione-transferases (GSTs) and peroxiredoxins (PRXs), DHAR is identified as being a key player in ensuring GSH oxidation during oxidative stress) [Ding 2020]; physiological function (pivotal function of dehydroascorbate reductase in glutathione homeostasis in plants. DHAR is important in maintaining the ascorbate pool and its redox state. Although some GSTs and peroxiredoxins may contribute to GSH oxidation, analysis of Arabidopsis dhar mutants has identified the key role of DHAR in coupling H2O2 to GSH oxidation. The enzyme has important roles in ascorbate regeneration and in responses to environmental stress. The enzyme is important in coupling the ascorbate and glutathione pools with H2O2 metabolism) [Ding 2020]
Localisation in Spinacia oleracea: chloroplast [Mizohata 2001, Shimaoka 2003, Ding 2020]; chloroplast (stroma) [Shimaoka 2000]; two major dehydroascorbate reductases exist in spinach leaves. One form, DHAR-1, originates in chloroplast, the other, DHAR-b, occurs in a subcellular compartment other than chloroplast [Shimaoka 2000]; plastid [Shimaoka 2000]; cytosol [Ding 2020]; isozymes can occur in chloroplast, mitochondrion, cytosol, and peroxisome. DHA generated in cellular compartments lacking DHAR may be transported to the cytosol for re-reduction through plasma membrane carriers [Ding 2020]
Source tissue in Spinacia oleracea: leaf [Foyer 1977, Stahl 1986, Stahl 1983, Shimaoka 2000]
Variants in Spinacia oleracea: C23S (mutant enzyme has almost no activity) [Shimaoka 2003]; C26S (turnover number is 57% of the wild-type value, KM-value for dehydroascorbate is 2fold lower than the wild-type value, KM-value for GSH is 1.6old lower than the wild-type value) [Shimaoka 2003]; C9S (turnover number is 86% of the wild-type value, KM-value for dehydroascorbate is 2.8fold lower than the wild-type value, KM-value for GSH is 2fold lower than the wild-type value) [Shimaoka 2003]; C9S/C26S (turnover number is 43% of the wild-type value, KM-value for dehydroascorbate is 1.1fold higher than the wild-type value, KM-value for GSH is identical to the wild-type value) [Shimaoka 2003]; site-directed mutagenesis of the catalytic cysteine abolishes DHAR activity [Ding 2020]
Subunits in Spinacia oleracea: monomer (1 * 25000, enzyme form DHAR-b, SDS-PAGE) [Shimaoka 2000]; monomer (1 * 26000, enzyme form DHAR-a, SDS-PAGE) [Shimaoka 2000]; the enzyme consists of two domains. The N-terminal domain contains residues responsible for GSH binding (the G-site), which is structurally similar to, and has evolved from, the thioredoxin fold, whilst the C-terminal alpha-helical domain provides the majority of the binding site for the hydrophobic substrate (the H-site) [Ding 2020]
Molecular weight in Spinacia oleracea: 25000 Da (gel filtration) [Foyer 1977, Stahl 1986]; 25000 Da (1 * 25000, enzyme form DHAR-b, SDS-PAGE) [Shimaoka 2000]; 26000 Da (1 * 26000, enzyme form DHAR-a, SDS-PAGE) [Shimaoka 2000]
pH optimum in Spinacia oleracea: 7.5 [Foyer 1977, Stahl 1986]; 7.7 (enzyme form DHAR-b) [Shimaoka 2000]; 7.9 (enzyme form DHAR-a) [Shimaoka 2000]
Thermal stability in Spinacia oleracea: 50 °C (10 min, 35% loss of activity) [Foyer 1977]; 60 °C (10 min, complete inactivation) [Foyer 1977]; 80 °C (10 min, 81% loss of activity of enzyme form DHAR-a, 97% loss of activity of enzyme form DHAR-b) [Shimaoka 2000]
Storage in Spinacia oleracea: -20°C, stable for at least 1 month [Stahl 1986]; 4°C, stable for at least 1 week [Shimaoka 2000]
Crystal structure in Spinacia oleracea: recombinant enzyme produced in Escherichia coli, crystallized by hanging-drop vapour-diffusion method [Mizohata 2001]
Cloning in Spinacia oleracea: enzyme form DHAR-a, expression in Escherichia coli [Shimaoka 2000]
Purification in Spinacia oleracea: recombinant enzyme [Shimaoka 2003]
Names used in Spinacia oleracea: DHAR [Shimaoka 2003, Ding 2020]; dehydroascorbate reductase [Ding 2020]; DHA reductase [Ding 2020]

Protein in Homo sapiens: studied in [Bigley 1981, Basu 1979, Xu 1996]; GSTO1 (P78417) [Schmuck 2005]; GSTO1 (P78417), GSTO2 (Q9H4Y5) (GSTO1 (P78417): isoform GSTO-1) [Zhou 2012]
Substrates and products in Homo sapiens: GSH + dehydroascorbate -> GSSG + ascorbate [Bigley 1981, Basu 1979, Xu 1996]; glutathione + dehydroascorbate -> GSSG + ascorbate [Schmuck 2005]; glutathione + dehydroascorbate <=> glutathione disulfide + ascorbate [Schmuck 2005]; 2 glutathione + dehydroascorbate -> glutathione disulfide + ascorbate [Zhou 2012]
KM in Homo sapiens: 1.3 mM for dehydroascorbate [Bigley 1981]; 3.8 mM for GSH [Bigley 1981]; 0.21 mM for dehydroascorbate [Xu 1996]; 3.5 mM for GSH [Xu 1996]; 0.5 mM for dehydroascorbate (allelic variant D142 of GSTO2-2) [Schmuck 2005]; 0.5 mM for dehydroascorbate (allelic variant N142 of GSTO2-2) [Schmuck 2005]; 11.4 mM for glutathione (allelic variant D142 of GSTO2-2) [Schmuck 2005]; 11.8 mM for glutathione (allelic variant N142 of GSTO2-2) [Schmuck 2005]; 0.43 mM for dehydroascorbate (mutant containing six cysteine-to-serine mutations, with C-terminal residues FGLC deleted, pH 6.9, 30°C) [Zhou 2012]; 0.51 mM for dehydroascorbate (wild-type, pH 6.9, 30°C) [Zhou 2012]; 0.52 mM for dehydroascorbate (mutant containing six cysteine-to-serine mutations with the C-terminal cysteine residue deleted, pH 6.9, 30°C) [Zhou 2012]; 0.53 mM for dehydroascorbate (mutant with C-terminal residues FGLC deleted, pH 6.9, 30°C) [Zhou 2012]; 4.18 mM for glutathione (mutant with C-terminal residues FGLC deleted, pH 6.9, 30°C) [Zhou 2012]; 4.82 mM for glutathione (wild-type, pH 6.9, 30°C) [Zhou 2012]; 5.97 mM for glutathione (mutant containing six cysteine-to-serine mutations, with C-terminal residues FGLC deleted, pH 6.9, 30°C) [Zhou 2012]; 7.8 mM for glutathione (mutant containing six cysteine-to-serine mutations with the C-terminal cysteine residue deleted, pH 6.9, 30°C) [Zhou 2012]
kcat in Homo sapiens: 5.27 s-1 for dehydroascorbate [Xu 1996]; 0.0047 s-1 for dehydroascorbate (mutant with C-terminal residues FGLC deleted, pH 6.9, 30°C) [Zhou 2012]; 0.0058 s-1 for glutathione (mutant with C-terminal residues FGLC deleted, pH 6.9, 30°C) [Zhou 2012]; 0.008 s-1 for dehydroascorbate (mutant containing six cysteine-to-serine mutations, with C-terminal residues FGLC deleted, pH 6.9, 30°C) [Zhou 2012]; 0.011 s-1 for dehydroascorbate (wild-type, pH 6.9, 30°C) [Zhou 2012]; 0.0135 s-1 for dehydroascorbate (mutant containing six cysteine-to-serine mutations with the C-terminal cysteine residue deleted, pH 6.9, 30°C) [Zhou 2012]; 0.0138 s-1 for glutathione (mutant containing six cysteine-to-serine mutations, with C-terminal residues FGLC deleted, pH 6.9, 30°C) [Zhou 2012]; 0.0175 s-1 for glutathione (wild-type, pH 6.9, 30°C) [Zhou 2012]; 0.0293 s-1 for glutathione (mutant containing six cysteine-to-serine mutations with the C-terminal cysteine residue deleted, pH 6.9, 30°C) [Zhou 2012]
Specific activity in Homo sapiens: 1.77 µmol/min/mg [Xu 1996]; 0.13 µmol/min/mg (allelic variant A140/E155/E208 of GSTO1-1, dehydroascorbate as substrate, at 30°C) [Schmuck 2005]; 0.14 µmol/min/mg (allelic variant A140/E155/K208 of GSTO1-1, dehydroascorbate as substrate, at 30°C) [Schmuck 2005]; 0.14 µmol/min/mg (allelic variant D140/E155/E208 of GSTO1-1, dehydroascorbate as substrate, at 30°C) [Schmuck 2005]; 0.21 µmol/min/mg (allelic variant D140/DELTAE155/K208 of GSTO1-1, dehydroascorbate as substrate, at 30°C) [Schmuck 2005]; 0.25 µmol/min/mg (allelic variant A140/DELTAE155/E208 of GSTO1-1, dehydroascorbate as substrate, at 30°C) [Schmuck 2005]; 11.6 µmol/min/mg (allelic variant D142 of GSTO2-2, dehydroascorbate as substrate, at 30°C) [Schmuck 2005]; 13.8 µmol/min/mg (allelic variant N142 of GSTO2-2, dehydroascorbate as substrate, at 30°C) [Schmuck 2005]
Localisation in Homo sapiens: cytosol [Bigley 1981]
Source tissue in Homo sapiens: fibroblast [Bigley 1981]; lymphocyte [Bigley 1981]; monocyte [Bigley 1981]; neutrophil [Bigley 1981]; erythrocyte [Basu 1979, Xu 1996]
Variants in Homo sapiens: A140D (no alteration in specific activity compared to the wild type enzyme) [Schmuck 2005]; E155 (the deletion causes a 2-3fold increase in the specific activity with each substrate and a significant decrease in the enzyme's heat stability, it is also linked to abnormal arsenic excretion patterns) [Schmuck 2005]; E208K (no alteration in specific activity compared to the wild type enzyme) [Schmuck 2005]; N142D (no effect on the specific activity of the enzyme with any substrate) [Schmuck 2005]; construcution of different mutants with containing cysteine-to-serine mutations and/or C-terminal residues deleted, kinetic analysis [Zhou 2012]; Y34A (complete loss of activity) [Zhou 2012]
Subunits in Homo sapiens: monomer (1 * 32000, SDS-PAGE) [Xu 1996]
Molecular weight in Homo sapiens: 32000 Da (1 * 32000, SDS-PAGE) [Xu 1996]
pH optimum in Homo sapiens: 7.4 [Bigley 1981]; 7.5 [Schmuck 2005]
pH range in Homo sapiens: 5-8 [Schmuck 2005]
Thermal stability in Homo sapiens: 53 °C (at 53°C, both GSTO2-2 isoforms show a similar loss of activity) [Schmuck 2005]
Crystal structure in Homo sapiens: crystal structures of isoform GSTO1 in complex with ascoric acid, to 1.7 A resolution. Ascorbic acid binds in the glutathione site, where the glutamyl moiety of GSH binds and stacks against a conserved aromatic residue, F34 [Zhou 2012]; crystal structures of isoform GSTO2-2, stabilized through site-directed mutagenesis of cysteine residues to serines and determined at 1.9 A resolution in the presence and absence of glutathione [Zhou 2012]
Cloning in Homo sapiens: expressed in Escherichia coli [Schmuck 2005]
Purification in Homo sapiens: Ni-agarose affinity chromatography [Schmuck 2005]
Renaturation in Homo sapiens: GSTO2-2, using 8 mM urea [Schmuck 2005]
Application in Homo sapiens: medicine (significant association with the age-at-onset of Alzheimer's disease and Parkinson's disease) [Schmuck 2005]
Names used in Homo sapiens: dehydroascorbate reductase [Schmuck 2005]; DHA reductase [Schmuck 2005]; DHAR [Schmuck 2005]; GSTO1-1 [Schmuck 2005]; GSTO2-2 [Schmuck 2005]; GSTO1 [Zhou 2012]; GSTO2 [Zhou 2012]

Protein in Chlamydomonas reinhardtii: CHLRE_10g456750v5 (A8I0K9) [Lin 2016, Chang 2017b]; CHLRE_12g550400v5 (A8IYH1), A8JHA9 (CHLRE_12g550400v5 (A8IYH1): isoform GRX2; A8JHA9: isoform GRX1) [Gao 2010]; A8JHA9 (isoform GRX1) [Zaffagnini 2008]
Natural substrates and products in Chlamydomonas reinhardtii: glutathione + dehydroascorbate -> glutathione disulfide + ascorbate [Lin 2016]; 2 glutathione + dehydroascorbate -> glutathione disulfide + ascorbate [Chang 2017b]
Substrates and products in Chlamydomonas reinhardtii: 2 glutathione + dehydroascorbate -> glutathione disulfide + ascorbate [Gao 2010, Zaffagnini 2008]; GRX1is a typical CPYC-type GRX, which is reduced by GSH and exhibits disulfide reductase, dehydroascorbate reductase, and deglutathionylation activities [Zaffagnini 2008]
Inhibitors (-) in Chlamydomonas reinhardtii: H2O2 (in vitro oxidation of the recombinant CrDHAR1 in the presence of 1 mM H2O2 has minor effects on the Km for the substrates but significantly reduces the kcat. The enzyme's activity and its mRNA abundance in the Chlamydomonas reinhardtii cells are increased by treatment with 0.2-1.0 mM H2O2 but decreased when H2O2 is over 1.5 mM) [Chang 2017b]
KM in Chlamydomonas reinhardtii: 0.17 mM for dehydroascorbate (pH not specified in the publication, temperature not specified in the publication) [Gao 2010]; 0.39 mM for dehydroascorbate (pH not specified in the publication, temperature not specified in the publication) [Gao 2010]; 0.96 mM for glutathione (pH not specified in the publication, temperature not specified in the publication) [Gao 2010]; 1.63 mM for glutathione (pH not specified in the publication, temperature not specified in the publication) [Gao 2010]; 0.39 mM for dehydroascorbate (pH 7.0, temperature not specified in the publication) [Zaffagnini 2008]; 0.09 mM for dehydroascorbate (pH 8.0, 22°C, recombinant wild-type enzyme) [Chang 2017b]; 0.27 mM for glutathione (pH 8.0, 22°C, recombinant wild-type enzyme) [Chang 2017b]
kcat in Chlamydomonas reinhardtii: 0.84 s-1 for dehydroascorbate (pH not specified in the publication, temperature not specified in the publication) [Gao 2010]; 0.94 s-1 for glutathione (pH not specified in the publication, temperature not specified in the publication) [Gao 2010]; 1.67 s-1 for dehydroascorbate (pH not specified in the publication, temperature not specified in the publication) [Gao 2010]; 1.82 s-1 for glutathione (pH not specified in the publication, temperature not specified in the publication) [Gao 2010]; 1.67 s-1 for dehydroascorbate (pH 7.0, temperature not specified in the publication) [Zaffagnini 2008]; 390.06 s-1 for glutathione (pH 8.0, 22°C, recombinant wild-type enzyme) [Chang 2017b]; 400.43 s-1 for dehydroascorbate (pH 8.0, 22°C, recombinant wild-type enzyme) [Chang 2017b]
kcat/KM in Chlamydomonas reinhardtii: 0.98 mM-1 s-1 for glutathione (pH not specified in the publication, temperature not specified in the publication) [Gao 2010]; 1.11 mM-1 s-1 for glutathione (pH not specified in the publication, temperature not specified in the publication) [Gao 2010]; 4.3 mM-1 s-1 for dehydroascorbate (pH not specified in the publication, temperature not specified in the publication) [Gao 2010]; 4.92 mM-1 s-1 for dehydroascorbate (pH not specified in the publication, temperature not specified in the publication) [Gao 2010]; 4.3 mM-1 s-1 for dehydroascorbate (pH 7.0, temperature not specified in the publication) [Zaffagnini 2008]; 1444.7 mM-1 s-1 for glutathione (pH 8.0, 22°C, recombinant wild-type enzyme) [Chang 2017b]; 4449.2 mM-1 s-1 for dehydroascorbate (pH 8.0, 22°C, recombinant wild-type enzyme) [Chang 2017b]
Specific activity in Chlamydomonas reinhardtii: 965 µmol/min/mg (recombinant enzyme, at pH 8.0, temperature not specified in the publication) [Lin 2016]
Function in Chlamydomonas reinhardtii: physiological function (enzyme overexpression AsA pool size, AsA:DHA ratio and the tolerance to moderate light-, high light-, methyl viologen- or H2O2-induced oxidative stress) [Lin 2016]; malfunction (the increase of AsA regeneration via enhanced DHAR activity modulates the ascorbate-glutathione cycle activity against photooxidative stress in Chlamydomonas reinhardtii) [Chang 2017b]; the crystal structure of apo CrDHAR1 provides insights into the proposed mechanism centering on the strictly conserved Cys22, which is suggested to initiate the redox reactions of DHA and GSH, crucial roles of Asp21 and Cys22 in substrate binding and catalysis [Chang 2017b]; physiological function (dehydroascorbate reductase (DHAR) is a key enzyme for glutathione (GSH)-dependent reduction of dehydroascorbate (DHA) to recycled ascorbate (AsA) in plants, and plays a major role against the toxicity of reactive oxygen species (ROS)) [Chang 2017b]
Expression in Chlamydomonas reinhardtii: down-regulated (in vitro oxidation of the recombinant CrDHAR1 in the presence of 1 mM H2O2 has minor effects on the Km for the substrates but significantly reduces the kcat. The enzyme's activity and its mRNA abundance in the Chlamydomonas reinhardtii cells are increased by treatment with 0.2-1.0 mM H2O2 but decreased when H2O2 is over 1.5 mM) [Chang 2017b]
Localisation in Chlamydomonas reinhardtii: chloroplast [Lin 2016]; cytosol [Gao 2010, Zaffagnini 2008]
Variants in Chlamydomonas reinhardtii: C22A (site-directed mutagenesis, the mutation results in severe loss of the enzyme's function) [Chang 2017b]; D21A (site-directed mutagenesis, the mutation results in severe loss of the enzyme's function) [Chang 2017b]; D21N (site-directed mutagenesis, the mutation results in severe loss of the enzyme's function) [Chang 2017b]; K11A (site-directed mutagenesis, the mutant K11A exhibits about 50% reduced redox activity compared to wild-type) [Chang 2017b]; generation of truncated mutants CrDHAR1DELTAN (amino acids 5-226) or CrDHAR1DELTAC (amino acids 1-218) [Chang 2017b]
Subunits in Chlamydomonas reinhardtii: monomer (1 * 25000, SDS-PAGE) [Lin 2016]; monomer (1 * 24897, calculated from amino acid sequence) [Lin 2016]; monomer (1 * 12000, SDS-PAGE) [Gao 2010]; formation of an intramolecular disulfide between Cys27 and Cys30 within the CPYC active site of GRX2 [Gao 2010]
Molecular weight in Chlamydomonas reinhardtii: 12000 Da (PAGE) [Gao 2010]
pH optimum in Chlamydomonas reinhardtii: 8 [Chang 2017b]
pH range in Chlamydomonas reinhardtii: 7-9 (high activity range, overview) [Chang 2017b]
Temperature optimum in Chlamydomonas reinhardtii: 25 °C [Chang 2017b]
Temperature range in Chlamydomonas reinhardtii: 20-50 °C (high activity range, overview) [Chang 2017b]
Crystal structure in Chlamydomonas reinhardtii: purified recombinant full-length wild-type enzyme CrDHAR1 (amino acids 1-226), and mutants CrDHAR1DELTAN (amino acids 5-226) or CrDHAR1DELTAC (amino acids 1-218), sitting drop vapor diffusion method, mixing of protein solution with an equal volume of crystallization solution containing 0.1 M Tris-HCl, pH 8.0, and 2 M ammonium sulfate, 20°C, X-ray diffraction structure determination and analysis at 2.46-2.55 A resolution, molecular replacement method using the structure of reduced wild-type OsDHAR (5D9T) as search model, modeling [Chang 2017b]
Cloning in Chlamydomonas reinhardtii: expressed in Escherichia coli C41(DE3) cells [Lin 2016]; gene DHAR1, recombinant expression of wild-type and mutant enzymes in Escherichia coli [Chang 2017b]
Purification in Chlamydomonas reinhardtii: Ni-NTA column chromatography [Lin 2016]; recombinant wild-type and mutant enzymes from Escherichia coli [Chang 2017b]
Names used in Chlamydomonas reinhardtii: dehydroascorbate reductase [Lin 2016, Chang 2017b]; DHAR1 [Lin 2016]; GRX1 [Gao 2010, Zaffagnini 2008]; GRX2 [Gao 2010]; CrDHAR1 [Chang 2017b]; DHAR [Chang 2017b]

References:
[Foyer 1977] Foyer, C.H.; Halliwell, B. Purification and properties of dehydroascorbate reductase from spinach leaves (1977), Phytochemistry, 16, 1347-1350.
[Bigley 1981] Bigley, R.; Riddle, M.; Layman, D.; Stankova, L. Human cell dehydroascorbate reductase. Kinetic and functional properties (1981), Biochim. Biophys. Acta, 659, 15-22.
[Stahl 1986] Stahl, R.L.; Liebes, L.F.; Silber, R. Glutathione dehydrogenase (ascorbate) (1986), Methods Enzymol., 122, 10-12.
[Mizohata 2001] Mizohata, E.; Kumei, M.; Matsumura, H.; Shimaoka, T.; Miyake, C.; Inoue, T.; Yokota, A.; Kai, Y. Crystallization and preliminary X-ray diffraction analysis of glutathione-dependent dehydroascorbate reductase from spinach chloroplasts (2001), Acta Crystallogr. Sect. D, 57, 1726-1728.
[Basu 1979] Basu, S.; Som, S.; Deb, S.; Mukherjee, D.; Chatterjee, I.B. Dehydroascorbic acid reduction in human erythrocytes (1979), Biochem. Biophys. Res. Commun., 90, 1335-1340.
[Stahl 1983] Stahl, R.L.; Liebes, L.F.; Farber, C.M.; Silber, R. A spectrophotometric assay for dehydroascorbate reductase (1983), Anal. Biochem., 131, 341-344.
[Xu 1996] Xu, D.P.; Washburn, M.P.; Sun, G.P.; Wells, W.W. Purification and characterization of a glutathione dependent dehydroascorbate reductase from human erythrocytes (1996), Biochem. Biophys. Res. Commun., 221, 117-121.
[Shimaoka 2000] Shimaoka, T.; Yokota, A.; Miyake, C. Purification and characterization of chloroplast dehydroascorbate reductase from spinach leaves (2000), Plant Cell Physiol., 41, 1110-1118.
[Shimaoka 2003] Shimaoka, T.; Miyake, C.; Yokota, A. Mechanism of the reaction catalyzed by dehydroascorbate reductase from spinach chloroplasts (2003), Eur. J. Biochem., 270, 921-928.
[Schmuck 2005] Schmuck, E.M.; Board, P.G.; Whitbread, A.K.; Tetlow, N.; Cavanaugh, J.A.; Blackburn, A.C.; Masoumi, A. Characterization of the monomethylarsonate reductase and dehydroascorbate reductase activities of Omega class glutathione transferase variants: implications for arsenic metabolism and the age-at-onset of Alzheimers and Parkinsons diseases (2005), Pharmacogenet. Genomics, 15, 493-501.
[Yoshida 2006] Yoshida, S.; Tamaoki, M.; Shikano, T.; Nakajima, N.; Ogawa, D.; Ioki, M.; Aono, M.; Kubo, A.; Kamada, H.; Inoue, Y.; Saji, H. Cytosolic dehydroascorbate reductase is important for ozone tolerance in Arabidopsis thaliana (2006), Plant Cell Physiol., 47, 304-308.
[Vadassery 2009] Vadassery, J.; Tripathi, S.; Prasad, R.; Varma, A.; Oelmueller, R. Monodehydroascorbate reductase 2 and dehydroascorbate reductase 5 are crucial for a mutualistic interaction between Piriformospora indica and Arabidopsis (2009), J. Plant Physiol., 166, 1263-1274.
[Yin 2010] Yin, L.; Wang, S.; Eltayeb, A.E.; Uddin, M.I.; Yamamoto, Y.; Tsuji, W.; Takeuchi, Y.; Tanaka, K. Overexpression of dehydroascorbate reductase, but not monodehydroascorbate reductase, confers tolerance to aluminum stress in transgenic tobacco (2010), Planta, 231, 609-621.
[Zhou 2012] Zhou, H.; Brock, J.; Liu, D.; Board, P.G.; Oakley, A.J. Structural insights into the dehydroascorbate reductase activity of human omega-class glutathione transferases (2012), J. Mol. Biol., 420, 190-203.
[Noshi 2016] Noshi, M.; Hatanaka, R.; Tanabe, N.; Terai, Y.; Maruta, T.; Shigeoka, S. Redox regulation of ascorbate and glutathione by a chloroplastic dehydroascorbate reductase is required for high-light stress tolerance in Arabidopsis (2016), Biosci. Biotechnol. Biochem., 80, 870-877 .
[Noshi 2017] Noshi, M.; Yamada, H.; Hatanaka, R.; Tanabe, N.; Tamoi, M.; Shigeoka, S. Arabidopsis dehydroascorbate reductase 1 and 2 modulate redox states of ascorbate-glutathione cycle in the cytosol in response to photooxidative stress (2017), Biosci. Biotechnol. Biochem., 81, 523-533 .
[Lin 2016] Lin, S.T.; Chiou, C.W.; Chu, Y.L.; Hsiao, Y.; Tseng, Y.F.; Chen, Y.C.; Chen, H.J.; Chang, H.Y.; Lee, T.M. Enhanced ascorbate regeneration via dehydroascorbate reductase confers tolerance to photo-oxidative stress in Chlamydomonas reinhardtii (2016), Plant Cell Physiol., 57, 2104-2121 .
[Zhang 2015] Zhang, Y.J.; Wang, W.; Yang, H.L.; Li, Y.; Kang, X.Y.; Wang, X.R.; Yang, Z.L. Molecular Properties and functional divergence of the dehydroascorbate reductase gene family in lower and higher plants (2015), PLoS ONE, 10, e0145038 .
[Bodra 2017] Bodra, N.; Young, D.; Astolfi Rosado, L.; Pallo, A.; Wahni, K.; De Proft, F.; Huang, J.; Van Breusegem, F.; Messens, J. Arabidopsis thaliana dehydroascorbate reductase 2 Conformational flexibility during catalysis (2017), Sci. Rep., 7, 42494 .
[Gao 2010] Gao, X.-H.; Zaffagnini, M.; Bedhomme, M.; Michelet, L.; Cassier-Chauvat, C.; Decottignies, P.; Lemaire, S.D. Biochemical characterization of glutaredoxins from Chlamydomonas reinhardtii kinetics and specificity in deglutathionylation reactions (2010), FEBS Lett., 584, 2242-2248 .
[Zaffagnini 2008] Zaffagnini, M.; Michelet, L.; Massot, V.; Trost, P.; Lemaire, S.D. Biochemical characterization of glutaredoxins from Chlamydomonas reinhardtii reveals the unique properties of a chloroplastic CGFS-type glutaredoxin (2008), J. Biol. Chem., 283, 8868-8876 .
[Ding 2020] Ding, H.; Wang, B.; Han, Y.; Li, S. The pivotal function of dehydroascorbate reductase in glutathione homeostasis in plants (2020), J. Exp. Bot., 71, 3405-3416 .
[Dell'Aglio 2020] Dell'Aglio, L.; Mhamdi, A. What are the roles for dehydroascorbate reductases and glutathione in sustaining ascorbate accumulation? (2020), Plant Physiol., 183, 11-12 .
[Terai 2020] Terai, Y.; Ueno, H.; Ogawa, T.; Sawa, Y.; Miyagi, A.; Kawai-Yamada, M.; Ishikawa, T.; Maruta, T. Dehydroascorbate reductases and glutathione set a threshold for high-light-induced ascorbate accumulation (2020), Plant Physiol., 183, 112-122 .
[Chang 2017b] Chang, H.Y.; Lin, S.T.; Ko, T.P.; Wu, S.M.; Lin, T.H.; Chang, Y.C.; Huang, K.F.; Lee, T.M. Enzymatic characterization and crystal structure analysis of Chlamydomonas reinhardtii dehydroascorbate reductase and their implications for oxidative stress (2017), Plant Physiol. Biochem., 120, 144-155 .
[Rahantaniaina 2017] Rahantaniaina, M.S.; Li, S.; Chatel-Innocenti, G.; Tuzet, A.; Mhamdi, A.; Vanacker, H.; Noctor, G. Glutathione oxidation in response to intracellular H2O2 key but overlapping roles for dehydroascorbate reductases (2017), Plant Signal. Behav., 12, e1356531 .